Pcdh7 (MGI:MGI:1860487)
GO-CAM causal activity model. Organism: Mus musculus.

Annotated activities:
- Pcdh7 has protein binding; input Ppp1ca [physical interaction: PMID 15905963]
Other statements:
- Pcdh7 (located in plasma membrane) [sequence similarity: PMID 10565544]